# GAGE2D
Organism: Homo sapiens
Identifier: Q9UEU5
Protein name: G antigen 2D

Regulation collected from pathway and interaction resources:
Binding partners, no direction known: GMCL2 [IntAct, SPIKE; PMID 16189514, 25416956]

Intercellular roles and location: intracellular